A human disease entry

This disease is Acute pancreatitis.
KEGG disease H01681
Category: Digestive system disease

Acute pancreatitis ranges from a mild, self- limiting disease to a life-threatening condition with multiple organ failure. Abdominal pain is the predominant symptom. Nausea and vomiting may accompany the pain. Patients frequently have a low-grade fever, tachycardia, and hypotension. The most common causes of acute pancreatitis are alcohol abuse and gallstones. The currently accepted pathogenic mechanism includes autodigestion and acute inflammation of the pancreas by the activation of proteases of the pancreas and acute inflammatory cells. Severe acute pancreatitis is defined by the presence of organ failure persisting beyond 48 hour. Organ failure that develops during the early phase is set in motion by the activation of cytokine cascades resulting in systemic inflammatory response syndrome (SIRS). Although effective therapies for acute pancreatitis are still limited, protease inhibitors have been considered to be a potential treatment to inhibit the pancreatic inflammation.

## Classification
Human diseases in ICD-11 classification > 13 Diseases of the digestive system > Diseases of pancreas > DC31  Acute pancreatitis

## Cross-references
ICD-11: DC31
MeSH: D019283

## References
Banks PA et al. Classification of acute pancreatitis--2012: revision of the Atlanta classification and definitions by international consensus. Gut 62:102-11 (2013) doi:10.1136/gutjnl-2012-302779
Granger J and Remick D. Acute pancreatitis: models, markers, and mediators. Shock 24 Suppl 1:45-51 (2005) doi:10.1097/01.shk.0000191413.94461.b0
Chen CC et al. Action of antiproteases on the inflammatory response in acute pancreatitis. JOP 8:488-94 (2007)
